MNXR154817: ATP adenylyltransferase

Reaction: P1,P4-Bis(5''-adenosyl)tetraphosphate (MNXM1092033) + phosphate (MNXM9) = 2 ADP (MNXM40333)
Not balanced or not checked.
Compounds:
- P1,P4-Bis(5''-adenosyl)tetraphosphate (MNXM1092033; biggM:AppppA)
- phosphate (MNXM9; chebi:43474), HO4P, charge -2, SMILES [H]OP(=O)([O-])[O-]
- ADP (MNXM40333; chebi:456216), C10H12N5O10P2, charge -3, SMILES NC1=NC=NC2=C1N=CN2[C@@H]1O[C@H](COP(=O)([O-])OP(=O)([O-])[O-])[C@@H](O)[C@H]1O

The same reaction in each source database:
- BiGG ATPADT (ATP adenylyltransferase): Phosphate + P1,P4-Bis(5''-adenosyl)tetraphosphate = 2 ADP C10H12N5O10P2
